Thyronines
Rattus norvegicus, Comparative Toxicogenomics Database, MeSH D013970

Thyronines results in increased expression of mRNA:
- Ucp3 (PMID 10823916)

Thyronines results in increased expression of protein:
- Ucp3 (PMID 10823916)
